Reaction: alpha-D-glucosamine 6-phosphate + acetate = N-acetyl-beta-D-glucosamine 6-phosphate + H2O
Mass and charge balanced.
Compounds:
- alpha-D-glucosamine 6-phosphate (MNXM1104065; chebi:75989), C6H13NO8P, charge -1, SMILES [NH3+][C@@H]1[C@@H](O)[C@H](O)[C@@H](COP(=O)([O-])[O-])O[C@@H]1O
- acetate (MNXM26; chebi:30089), C2H3O2, charge -1, SMILES CC(=O)[O-]
- N-acetyl-beta-D-glucosamine 6-phosphate (MNXM1364174; chebi:58826), C8H14NO9P, charge -2, SMILES CC(=O)N[C@@H]1[C@@H](O)[C@H](O)[C@@H](COP(=O)([O-])[O-])O[C@H]1O
- H2O (WATER; mnx:WATER), H2O, charge 0, SMILES [H]O[H]

The same reaction in each source database:
- BiGG: Acetate + D-Glucosamine 6-phosphate = N-Acetyl-D-glucosamine 6-phosphate + H2O H2O
- KEGG: N-Acetyl-D-glucosamine 6-phosphate + H2O <=> D-Glucosamine 6-phosphate + Acetate
- MetaCyc: N-acetyl-D-glucosamine 6-phosphate + H2O => D-glucosamine 6-phosphate + acetate
- Rhea: N-acetyl-D-glucosamine 6-phosphate + H2O = D-glucosamine 6-phosphate + acetate
- SABIO-RK: H2O + N-Acetyl-D-glucosamine 6-phosphate = Acetate + D-Glucosamine 6-phosphate
- ModelSEED: H2O + N-Acetyl-D-glucosamine 6-phosphate = Acetate + D-Glucosamine phosphate
- VMH: Water + N-acetyl-D-glucosamine 6-phosphate(2-) => D-Glucosamine 6-phosphate + Acetate

Names: N-acetylglucosamine-6-phosphate deacetylase; N-acetyl-D-glucosamine-6-phosphate amidohydrolase; N-Acetyl-D-glucosamine-6-phosphate amidohydrolase; 2-acetamido-2-deoxy-D-glucose-6-phosphate amidohydrolase; N-acetylglucosamine-6-phosphate deacetylase (reversible); R02059; acetylaminodeoxyglucosephosphate acetylhydrolase; acetylglucosamine phosphate deacetylase
EC numbers: 3.5.1.25 (N-acetylglucosamine-6-phosphate deacetylase)
Source identifiers: BiGG AGDC, KEGG R02059, MetaCyc NAG6PDEACET-RXN, Rhea 22936, SABIO-RK 2076, ModelSEED rxn01484, VMH AGDC
MetaNetX MNXR190617
